# lactate 2-monooxygenase
KEGG ortholog K00467
EC: 1.13.12.4

## Reactions catalysed
(S)-Lactate + Oxygen <=> Acetate + CO2 + H2O (R00319)

## Pathways
Pyruvate metabolism (map00620)
Metabolic pathways (map01100)

## Functional classification
Enzymes > 1. Oxidoreductases > 1.13  Acting on single donors with incorporation of molecular oxygen (oxygenases) > 1.13.12  With incorporation of one atom of oxygen (internal monooxygenases or internal mixed-function oxidases) > 1.13.12.4  lactate 2-monooxygenase

## Genes in model organisms
Schizosaccharomyces pombe (fission yeast): SPOM_SPAPB1A11.03

## Cross-references
COG: COG1304
GO: 0050040

## References
Giegel DA et al. L-lactate 2-monooxygenase from Mycobacterium smegmatis. Cloning, nucleotide sequence, and primary structure homology within an enzyme family. J Biol Chem 265:6626-32 (1990) PMID:2324094
